Organism: Leptospira borgpetersenii serovar Hardjo-bovis (strain L550)

Sub-pathway: L-seryl-tRNA(Sec) from L-serine and tRNA(Sec)
Step 1 of 1: Serine--tRNA ligase, gene serS (LBL_2978), UniProt Q04XA4, EC 6.1.1.11
  tRNA(Ser) + L-serine + ATP = L-seryl-tRNA(Ser) + AMP + diphosphate + H(+) [RHEA:12292]
  tRNA(Sec) + L-serine + ATP = L-seryl-tRNA(Sec) + AMP + diphosphate + H(+) [RHEA:42580]
  Location: Cytoplasm
  Function: Catalyzes the attachment of serine to tRNA(Ser). Is also able to aminoacylate tRNA(Sec) with serine, to form the misacylated tRNA L-seryl-tRNA(Sec), which will be further converted into selenocysteinyl-tRNA(Sec).
  Evidence for the pathway: by sequence model

Pathway: selenocysteinyl-tRNA(Sec) biosynthesis (aminoacyl-trna biosynthesis) in Leptospira borgpetersenii serovar Hardjo-bovis (strain L550).
